Pathway figure: Pyroptosis
Paper: Mechanism and role of regulated cell death in tumor immunity and immunotherapy. Jingwen Hu, et al. Cancer Commun (Lond). 2025 Nov;45(11). PMC12629870, F8
Automatic matches of the figure's words to Homo sapiens gene names (unchecked): GZMB, GZMA, NLRP3, NLRP1, AIM2, NLRC4, GSDMB, GSDME, GSDMD, HMGB1

Caption: Mechanisms of pyroptosis. The regulatory mechanisms of pyroptosis mainly include the classical inflammasome pathway, non‐classical pathway, and alternative pathways. (A) In the classical inflammasome pathway, inflammasomes (such as NLRP3, NLRP1, pyrin, AIM2, and NLRC4) act as intracellular sensor molecules capable of detecting PAMPs and DAMPs. The NLRP1 inflammasome recognizes anthrax toxin, the pyrin inflammasome recognizes certain bacterial toxins, the AIM2 inflammasome recognizes cytoplasmic dsDNA, the NLRC4 inflammasome recognizes bacterial flagellin, and the activated sensor recruits ASC (except NLRC4, which directly binds to pro‐caspase‐1), cutting pro‐caspase‐1 into active caspase‐1. Caspase‐1 processes pro‐IL‐1β and pro‐IL‐18 into mature cytokines and cleaves GSDMD, releasing its N‐terminal pore‐forming domain (GSDMD‐N). GSDMD‐N forms plasma membrane pores, promoting the release of IL‐1β/IL‐18 and the rupture of permeable cells, resulting in pyroptosis. (B) The non‐classical pathway is directly activated by human caspase 4 and caspase 5 or mouse caspase 11 in combination with LPS, cleaving GSDMD to release IL‐1α and HMGB1. (C) The alternative pathway is mediated by granzymes from cytotoxic lymphocytes: granzyme B, released by NK cells and CTL, cleaves GSDME, while granzyme A cleaves GSDMB. This processing generates N‐terminal pore‐forming domains and insert into the plasma membrane, thereby inducing pyroptosis in tumor cells. In addition, caspase‐8 can also participate in GSDME activation in the death receptor signaling pathway by indirectly activating downstream caspase‐3, further amplifying the pyroptosis‐induced immune activation effect. Abbreviations: AIM2, absent in melanoma 2; ASC, apoptosis‐associated speck‐like protein containing a CARD; CTL, cytotoxic T lymphocyte; DAMP, damage‐associated molecular pattern; dsDNA, double‐stranded DNA; GSDM, gasdermin; GZMA, granzyme A; GZMB, granzyme B; HMGB1, high mobility group box 1; IL, interleukin; LPS, lipopolysaccharide; NLR, NOD‐like receptor; NLRC4, NLR family CARD domain‐containing Protein 4; NLRP, NLR pyrin domain‐containing; PAMP, pathogen‐associated molecular pattern
